Organism: Homo sapiens

Complexes listed under this subunit:
KDELR3, [this subunit], TMED2 [KEGG-MEDICUS]
KDELR2, [this subunit], TMED2 [KEGG-MEDICUS]
KDELR1, [this subunit], TMED2 [KEGG-MEDICUS]
TMP21-P24 complex: [this subunit], NRSN1 [Compleat; PMID 16641999]
HT_DM_Cluster228: [this subunit], TMED2, TMED4, TMED9 [Compleat; PMID 22036573]
gamma-secretase complex: [this subunit], PSEN1 [Compleat; PMID 16641999, 10801983]
HT_SC_Cluster43: [this subunit], TMED1, TMED2, TMED4, TICAM2, TMED6, PIGB, TMED9, TMED5, TMED7, TMED3 [Compleat]
Gamma-secretase complex (APH1A, PSENEN, PSEN1, NCSTN, TMP21): [this subunit], PSEN1, NCSTN, APH1A, PSENEN [CFinder, CORUM, Compleat; PMID 16641999]
COPII: SEC16A, SEC31A, SEC24A, SEC24B, [this subunit], SEC24C, SEC13, TMED1, TMED2, SEC23A, SEC23B, TMED4, TICAM2, TMED6, SEC16B, TMED9, SEC31B, SAR1A, ERGIC3, TMED5, TMED7, TMED3, SAR1B [Compleat; PMID 10359606]

Subunit: TMED10